Organism: Dechloromonas aromatica (strain RCB)

Sub-pathway: GMP from XMP (L-Gln route)
Step 1 of 1: GMP synthase [glutamine-hydrolyzing], gene guaA (Daro_2337), UniProt Q47DK8, EC 6.3.5.2
  XMP + L-glutamine + ATP + H2O = GMP + L-glutamate + AMP + diphosphate + 2 H(+) [RHEA:11680]
  Evidence for the pathway: by sequence model

Pathway: GMP biosynthesis (purine metabolism) in Dechloromonas aromatica (strain RCB).
